L-tryptophan biosynthesis in Yersinia enterocolitica serotype O:8 / biotype 1B (strain NCTC 13174 / 8081)

Class: Amino-acid biosynthesis

Sub-pathway: L-tryptophan from chorismate
Step 5 of 5: Tryptophan synthase alpha chain, gene trpA (YE2214), UniProt A1JPY2, EC 4.2.1.20
  (1S,2R)-1-C-(indol-3-yl)glycerol 3-phosphate + L-serine = D-glyceraldehyde 3-phosphate + L-tryptophan + H2O [RHEA:10532]
  Function: The alpha subunit is responsible for the aldol cleavage of indoleglycerol phosphate to indole and glyceraldehyde 3-phosphate.
  Evidence for the pathway: by sequence model
Step 5 of 5: Tryptophan synthase beta chain, gene trpB (YE2213), UniProt A1JPX6, EC 4.2.1.20
  (1S,2R)-1-C-(indol-3-yl)glycerol 3-phosphate + L-serine = D-glyceraldehyde 3-phosphate + L-tryptophan + H2O [RHEA:10532]
  Cofactors: pyridoxal 5'-phosphate
  Function: The beta subunit is responsible for the synthesis of L-tryptophan from indole and L-serine.
  Evidence for the pathway: by sequence model
